Organism: Homo sapiens
Source: UniProt location, location

Members (64):
ANK2, ANK3, AQP4, ATP1A1, ATP1B1, BIN1, CACNA1C, CACNA1S, CACNB1, CACNB2, CACNG1, CAMK2D, CAV3, CAVIN4, CCDC78, CDH2, CIB1, CIB2, CLCN1, DAG1, DES, DLG1, DMD, DYSF, FGF13, FKRP, FXYD1, KCNB1, KCND3, KCNJ12, KCNJ2, KCNK2, MLIP, MYOT, NOS1, PDE9A, PGM5, POPDC1, POPDC2, PPP3CA, PPP3R1, RTN2, SCN5A, SGCA, SGCB, SGCD, SGCE, SGCG, SGCZ, SLC27A6
SLC2A5, SLC8A3, SLMAP, SMPD4, SNTA1, SNTB1, SNTG2, SSPN, STAC, STAC2, STAC3, STBD1, TRIM72, VCL

Category: Sarcolemma